Pathway figure: Signaling pathways regulated by H
Paper: Helicobacter pylori and gastric cancer: mechanisms and new perspectives. Yantao Duan, et al. J Hematol Oncol. 2025;18(NA). PMC11756206, F4
Candidate Homo sapiens genes, from OCR of the figure and alias matching: TNF, EGFR, CDH1, CTNNB1, PDK1, APC

Caption: Signaling pathways regulated by H. pylori. Following H. pylori adherence, signallings by the CagA, VacA, OpiA and TNF lead to the activation of Akt, further leading to the activation of JNK/ERK, Wnt/β-catenin and NF-κB. Meanwhile, CagA can also directly activate Wnt/β-catenin pathway
